Organism: Drosophila melanogaster

Components:
1. Snx3 (UniProt Q9VG51)
2. Snx6 (UniProt Q9VLQ9)
3. Vps29 (UniProt Q9VPX5)
4. Snx1 (UniProt Q9VQQ6)
5. Vps35 (UniProt Q9W277)
6. Vps26 (Vacuolar protein sorting-associated protein 26, UniProt Q9W552)

Evidence: biological system reconstruction evidence based on inference from background scientific knowledge used in manual assertion (ECO:0005547)
References: PMID 25486452, PMID 26172538, PMID 34370162

Complex: Retromer complex
Complex Portal accession: CPX-2610

A coat complex that mediates the recycling of transmembrane proteins from endosomes to the trans-Golgi network. Snx3 and Snx6 have been implicated in lysosomal enzyme trafficking in larval fat body cells.

Properties: The complex core consists of a heterotrimer of vacuolar protein sorting 35 (VPS35), VPS26, and VPS29, responsible for recognizing the cargo to be trafficked. The sorting nexins facilitate the trafficking of proteins and determine the different cellular loci to which cargo is trafficked. SNX proteins containing Bin-Amphysin-Rvs (BAR) domains induce membrane curvature during cargo sorting, and those with phox homology (PX) domains anchor to the endosomal membranes via strong interaction between the PX domains and the phosphatidylinositide-3-phosphates of the membrane.

Gene Ontology: retromer complex (GO:0030904); endocytic recycling (GO:0032456); endomembrane system (GO:0012505); retrograde transport, endosome to Golgi (GO:0042147)